Reaction: icosenoyl-CoA,ferrocytochrome-b5:oxygen oxidoreductase (8,9 cis-dehydrogenating)
KEGG reaction R12168

[Equation]
Icosenoyl-CoA + 2 Ferrocytochrome b5 + Oxygen + 2 H+ <=> (8Z,11Z)-Icosadienoyl-CoA + 2 Ferricytochrome b5 + 2 H2O

[Compounds]
* H2O (C00001, H2O)
* Oxygen (C00007, O2)
* H+ (C00080, H)
* Ferricytochrome b5 (C00996)
* Ferrocytochrome b5 (C00999)
* Icosenoyl-CoA (C16530, C41H72N7O17P3S)
* (8Z,11Z)-Icosadienoyl-CoA (C21937, C41H70N7O17P3S)

[Substrate-product pairs]
* Icosenoyl-CoA / (8Z,11Z)-Icosadienoyl-CoA (RC00917)

[Pathways]
* Biosynthesis of unsaturated fatty acids (map01040)
* Fatty acid metabolism (map01212)

[Enzymes]
* 1.14.99.26 2-hydroxypyridine 5-monooxygenase (EC 1.14.19.3)

[Orthologs]
* acyl-CoA 6-desaturase (Delta-6 desaturase) (FADS2, K10226): human FADS2
